Organism: Homo sapiens
Source: UniProt location, location

Members (8):
1. CALR, CALU, CASQ1, CASQ2, HRC, HSP90B1, MANF, SRL

Category: Sarcoplasmic reticulum lumen